Left side:
- N-acetyl-L-tyrosine [N-acetyl-L-tyrosinate]: CHEBI:133591; formula C11H12NO4, charge -1
- H2O [water]: CHEBI:15377; formula H2O, charge 0; SMILES O
Right side:
- L-tyrosine [L-tyrosine zwitterion]: CHEBI:58315; formula C9H11NO3, charge 0; SMILES [NH3+][C@@H](Cc1ccc(O)cc1)C(=O)[O-]
- acetate: CHEBI:30089; formula C2H3O2, charge -1; SMILES CC(=O)[O-]
Status: approved, chemically balanced.

Literature: PMID:17012540, PMID:14656720, PMID:22819785

These participants make up RHEA:86763: N-acetyl-L-tyrosine + H2O = L-tyrosine + acetate
Specific form of: an N-acyl-aromatic L-alpha-amino acid + H2O = an aromatic L-alpha-amino acid + a carboxylate (RHEA:54184)
